One subsystem of Yilmaz2016 - Genome scale metabolic model - Caenorhabditis elegans (iCEL1273) (BioModels MODEL1604210000), a genome-scale metabolic model of Caenorhabditis elegans: 8 reactions and 10 genes.

- L-Histidine => Ammonium + Urocanate in the cytosol. L-histidine ammonia-lyase (urocanate-forming), encoded by haly-1.
- H2O + Urocanate => 4-Imidazolone-5-propanoate in the cytosol. 4,5-Dihydro-4-oxo-5-imidazolepropanoate hydro-lyase, encoded by uroc-1 [Y51H4A.7].
- 4-Imidazolone-5-propanoate + H2O => N-Formimidoyl-L-glutamate + H+ in the cytosol. imidazolonepropionase, encoded by amdh-1 [T12A2.1].
- N-Formimidoyl-L-glutamate + 3 H+ + H2O => N-Formyl-L-glutamate + Ammonium in the cytosol. formimidoylglutamate deiminase, encoded by cpin-1.
- N-Formyl-L-glutamate + H2O => Formate + L-Glutamate + 2 H+ in the cytosol. N-formylglutamate deformylase, encoded by unknown gene.
- H+ + L-Histidine => CO2 + Histamine in the cytosol. L-histidine carboxy-lyase (histamine-forming), encoded by bas-1 or basl-1 or hdl-1 or tdc-1.
- N-Methylhistamine + H2O + O2 => 3-Methylimidazole acetaldehyde + Ammonium + Hydrogen peroxide in the cytosol. N-Methylhistamine:oxygen oxidoreductase (deaminating) (copper-containing), encoded by amx-2.
- 3-Methylimidazole acetaldehyde + NAD+ + H2O <=> 3-Methylimidazoleacetic acid + NADH + 2 H+ in the cytosol. 3-Methylimidazole acetaldehyde:NAD+ oxidoreductase, encoded by alh-5.

Genes: haly-1, uroc-1, bas-1, basl-1, hdl-1, tdc-1, amdh-1, cpin-1, alh-5, amx-2

Subsystem: Histidine metabolism